# bromodomain and PHD finger-containing protein 1
KEGG ortholog K11348
Symbol: BRPF1

Diseases:
Syndromic intellectual developmental disorder (H02463)

Functional classification:
KEGG Orthology (KO) > Brite Hierarchies > Protein families: genetic information processing > Chromosome and associated proteins
Chromosome and associated proteins > Eukaryotic type > Histone modification proteins > HAT complexes > MOZ/MORF complex

Genes in model organisms:
Homo sapiens (human): BRPF1
Mus musculus (house mouse): Brpf1
Drosophila melanogaster (fruit fly): Br140
Caenorhabditis elegans (nematode): lin-49
Rattus norvegicus (rat): Brpf1
Danio rerio (zebrafish): brpf1

References:
Ullah M et al. Molecular architecture of quartet MOZ/MORF histone acetyltransferase complexes. Mol Cell Biol 28:6828-43 (2008) doi:10.1128/MCB.01297-08
